Organism: Arabidopsis thaliana

Receptors in cell-cell communication lists:
BRL2 (Serine/threonine-protein kinase BRI1-like 2): listed by PlantPhoneDB; from IntAct; from BIOGRID

Ligand: GASA4
Protein name: Gibberellin-regulated protein 4